The H+ or Na+-translocating NADH Dehydrogenase (NDH) Family (TC 3.D.1) (part 2 of 2)

Transporter Classification Database family. Class 3: Primary Active Transporters; subclass 3.D: Oxidoreduction-driven transporters. Superfamily: Iron-Sulfur Protein (ISP) Superfamily. 18 transport systems.

3.D.1.6.3  The higher plant H+ translocating NADH dehydrogenase (NDH) complex (41 subunits; 23 included here) (Cardol et al., 2004)PlantsNDH of Arabidopsis thaliana (32 subunits) 24 (NuoB) (Q42577) 25.5 (NuoI) (Q9FX83) 28.3 (NuoE) (O22769) ND9 (22.6) (NuoC) (Q95748) ND7 (44.6) (NuoD) (P93306) 53.5 (NuoF) (Q9FNN5) 81.5 (NuoG) (Q9FGI6) ND1 (36) (NuoH) (NP_085565) ND2 (55) (NuoN) (NP_085584) ND3 (14) (NuoA) (NP_085553) ND4 (55) (NuoM) (NP_085518) ND4L (11) (NuoK) (NP_051111) ND5 (74) (NuoL) (NP_085478) ND6 (23.5) (NuoJ) (NP_085495) 7.5 (Q84MD9) 14 (O80800) 10.8 (Q8FIJ2) 7 (AK059007) 19.2 (Q9FLX7) 12.2 (Q9M9M6) 15 (Q9LHI0) 133 (Q8L3S7) 14 (Q9LZI6) 16.1 (Q8RWA7) 18 (Q9M9M9) 12 (Q8GXZ6) 17.1 (Q9FJW4) 12 (Q8LGE7) 13.6 (Q945M1) 12.5 (Q84W12) 44 (Q9SK66)
  Substrates: hydron
  Proteins: At4g02580 (O22769) - NADH dehydrogenase [ubiquinone] flavoprotein 2, mitochondrial - Arabidopsis thaliana (Mouse-ear cress) - Mitochondrion inner membrane; MTACP2 (O80800) - Acyl carrier protein 2, mitochondrial - Arabidopsis thaliana (Mouse-ear cress) - Mitochondrion inner membrane; NAD7 (P93306) - NADH dehydrogenase [ubiquinone] iron-sulfur protein 2 - Arabidopsis thaliana (Mouse-ear cress) - Mitochondrion; At5g11770 (Q42577) - NADH dehydrogenase [ubiquinone] iron-sulfur protein 7, mitochondrial - Arabidopsis thaliana (Mouse-ear cress) - 1 TMS - Mitochondrion; At3g08610 (Q84MD9) - NADH dehydrogenase [ubiquinone] 1 alpha subcomplex subunit 1 - Arabidopsis thaliana (Mouse-ear cress) - 1 TMS - Mitochondrion inner membrane; AT4G16450 (Q84W12) - 12.5 - Arabidopsis thaliana (Mouse-ear cress) - 2 TMS - Mitochondrion inner membrane / Peripheral membrane protein / Matrix side; At2g02050 (Q8GXZ6) - NADH dehydrogenase [ubiquinone] 1 beta subcomplex subunit 7 - Arabidopsis thaliana (Mouse-ear cress) - Mitochondrion inner membrane / Peripheral membrane protein / Matrix side; AT3G57785 (Q8L3S7) - 133 - Arabidopsis thaliana (Mouse-ear cress) - 1 TMS - Mitochondrion inner membrane / Peripheral membrane protein / Matrix side; At5g18800 (Q8LGE7) - NADH dehydrogenase [ubiquinone] 1 alpha subcomplex subunit 8-B - Arabidopsis thaliana (Mouse-ear cress); MEE4 (Q8RWA7) - NADH dehydrogenase [ubiquinone] 1 alpha subcomplex subunit 13-A - Arabidopsis thaliana (Mouse-ear cress) - 1 TMS - Mitochondrion inner membrane / Peripheral membrane protein / Matrix side; CIB22 (Q945M1) - NADH dehydrogenase [ubiquinone] 1 beta subcomplex subunit 9 - Arabidopsis thaliana (Mouse-ear cress) - Mitochondrion inner membrane / Peripheral membrane protein / Matrix side; NAD9 (Q95748) - NADH dehydrogenase [ubiquinone] iron-sulfur protein 3 - Arabidopsis thaliana (Mouse-ear cress) - Mitochondrion inner membrane / Peripheral membrane protein / Matrix side; EMB1467 (Q9FGI6) - NADH dehydrogenase [ubiquinone] iron-sulfur protein 1, mitochondrial - Arabidopsis thaliana (Mouse-ear cress) - Mitochondrion inner membrane; At5g47890 (Q9FIJ2) - NADH dehydrogenase [ubiquinone] 1 alpha subcomplex subunit 2 - Arabidopsis thaliana (Mouse-ear cress) - Mitochondrion inner membrane; FRO1 (Q9FJW4) - NADH dehydrogenase [ubiquinone] iron-sulfur protein 4, mitochondrial - Arabidopsis thaliana (Mouse-ear cress) - Mitochondrion inner membrane / Peripheral membrane protein / Matrix side; At5g52840 (Q9FLX7) - Probable NADH dehydrogenase [ubiquinone] 1 alpha subcomplex subunit 5, mitochondrial - Arabidopsis thaliana (Mouse-ear cress) - Mitochondrion inner membrane / Peripheral membrane protein / Matrix side; At5g08530 (Q9FNN5) - NADH dehydrogenase [ubiquinone] flavoprotein 1, mitochondrial - Arabidopsis thaliana (Mouse-ear cress) - 1 TMS - Mitochondrion; At1g16700 (Q9FX83) - NADH dehydrogenase [ubiquinone] iron-sulfur protein 8-B, mitochondrial - Arabidopsis thaliana (Mouse-ear cress) - Mitochondrion; At3g12260 (Q9LHI0) - NADH dehydrogenase [ubiquinone] 1 alpha subcomplex subunit 6 - Arabidopsis thaliana (Mouse-ear cress) - Mitochondrion inner membrane / Peripheral membrane protein / Matrix side; At3g62790 (Q9LZI6) - NADH dehydrogenase [ubiquinone] iron-sulfur protein 5-B - Arabidopsis thaliana (Mouse-ear cress); At3g03070 (Q9M9M6) - NADH dehydrogenase [ubiquinone] iron-sulfur protein 6, mitochondrial - Arabidopsis thaliana (Mouse-ear cress) - Mitochondrion inner membrane / Peripheral membrane protein / Matrix side; At3g03100 (Q9M9M9) - Probable NADH dehydrogenase [ubiquinone] 1 alpha subcomplex subunit 12 - Arabidopsis thaliana (Mouse-ear cress) - Mitochondrion inner membrane / Peripheral membrane protein / Matrix side; At2g20360 (Q9SK66) - NADH dehydrogenase [ubiquinone] 1 alpha subcomplex subunit 9, mitochondrial - Arabidopsis thaliana (Mouse-ear cress) - 2 TMS - Mitochondrion inner membrane / Peripheral membrane protein / Matrix side
  PMIDs: 8914535, 11130714, 14593172, 14671022, 11130712, 12093376, 10617198, 8776901, 8988169, 10611383, 10617197, 11743114, 9628582, 11130713
  Pfam: PF01058, PF00037, PF01257, PF00329, PF00346, PF01512, PF10589, PF10531, PF09326, PF00111, PF00384, PF10588, PF00550, PF05047, PF04716, PF10276, PF06212, PF05071, PF05676, PF04800, PF01370

3.D.1.6.4  The green algal H+ translocating NADH dehydrogenase (NDH) complex (42 subunits; 33 included here) (Cardol et al., 2004)AlgaeNDH of Chlamydomonas reinhardtii (33 subunits) 18 (NuoB) (Q6V9B0) 23 (NuoI) (Q6V9B1) 27 (NuoE) (Q6V9B3) 25 (NuoC) (Q6V5O7) 43 (NuoD) (Q6V9A8) 50 (NuoF) (Q6V9B2) 75 (NuoG) (Q6UKY6) ND1 (31.6) (NuoH) (P11658) ND2 (42.4) (NuoN) (P08740) 14 (NuoA) (Q6V502) ND4 (48.7) (NuoM) (P20113) 24.2 (NuoK) (Q84K56) ND5 (59) (NuoL) (P08739) ND6 (17.7) (NuoJ) (P10329) 7.53 (Q6Q1V4) 143 (Q6UKY4) 11 (Q6V9A9) 6.53 (Q6Q1V8) 18 (Q6UKY3) 133 (Q6UP30) 14 (Q6UKY9) 17 (Q6Q1W0) 11 (Q6TH88) 16 (Q6UP32) 18 (Q6UP31) 12 (Q6UKY7) 19 (Q6UP29) 12.93 (Q6V504) 13.93 (Q6UKY8) 17 (Q6V505) 38 (Q6V506) 23 (Q6QAY4) 13 (Q9UP28)
  Substrates: hydron
  Proteins: ND5 (P08739) - NADH-ubiquinone oxidoreductase chain 5 - Chlamydomonas reinhardtii (Chlamydomonas smithii) - 17 TMS - Mitochondrion inner membrane / Multi-pass membrane protein; ND2 (P08740) - NADH-ubiquinone oxidoreductase chain 2 - Chlamydomonas reinhardtii (Chlamydomonas smithii) - 11 TMS - Mitochondrion inner membrane / Multi-pass membrane protein; ND6 (P10329) - NADH-ubiquinone oxidoreductase chain 6 - Chlamydomonas reinhardtii (Chlamydomonas smithii) - 4 TMS - Mitochondrion membrane / Multi-pass membrane protein; ND1 (P11658) - NADH-ubiquinone oxidoreductase chain 1 - Chlamydomonas reinhardtii (Chlamydomonas smithii) - 8 TMS - Mitochondrion inner membrane / Multi-pass membrane protein; ND4 (P20113) - NADH-ubiquinone oxidoreductase chain 4 - Chlamydomonas reinhardtii (Chlamydomonas smithii) - 15 TMS - Mitochondrion membrane / Multi-pass membrane protein; CHLRE_14g617826v5 (Q6QAY4) - Mitochondrial NADH:ubiquinone oxidoreductase 23 kDa subunit - Chlamydomonas reinhardtii. - Chlamydomonas reinhardtii - 4 TMS - Mitochondrion membrane / Multi-pass membrane protein; CHLRE_10g459750v5 (Q6QIV4) - 7.53 - Chlamydomonas reinhardtii - 1 TMS - Mitochondrion membrane / Multi-pass membrane protein; CHLRE_05g244901v5 (Q6QIV8) - 6.53 - Chlamydomonas reinhardtii - 1 TMS - Mitochondrion membrane / Multi-pass membrane protein; Q6QIW0 - Mitochondrial NADH:ubiquinone oxidoreductase 17 kDa subunit - Chlamydomonas reinhardtii. - Chlamydomonas reinhardtii - 1 TMS; CHLRE_12g511200v5 (Q6TH88) - NADH:ubiquinone oxidoreductase 15 kDa subunit-like - Chlamydomonas reinhardtii. - Chlamydomonas reinhardtii - Mitochondrion membrane / Multi-pass membrane protein; CHLRE_13g568800v5 (Q6UKY3) - Mitochondrial NADH:ubiquinone oxidoreductase 18 kDa subunit - Chlamydomonas reinhardtii. - Chlamydomonas reinhardtii - Mitochondrion membrane / Multi-pass membrane protein; CHLRE_16g673109v5 (Q6UKY4) - 143 - Chlamydomonas reinhardtii - Mitochondrion membrane / Multi-pass membrane protein; Q6UKY6 - 75 (NuoG) - Chlamydomonas reinhardtii - Plastid / Multi-pass membrane protein; CHLRE_06g278188v5 (Q6UKY7) - NADH:ubiquinone oxidoreductase B18-like subunit - Chlamydomonas reinhardtii. - Chlamydomonas reinhardtii - Mitochondrion membrane / Multi-pass membrane protein; CHLRE_11g467668v5 (Q6UKY8) - 13.93 - Chlamydomonas reinhardtii - Mitochondrion membrane / Multi-pass membrane protein; CHLRE_12g555250v5 (Q6UKY9) - NADH:ubiquinone oxidoreductase B14 subunit - Chlamydomonas reinhardtii. - Chlamydomonas reinhardtii - Mitochondrion membrane / Multi-pass membrane protein; CHLRE_06g267200v5 (Q6UP28) - NADH:ubiquinone oxidoreductase 20,9 kD-like subunit - Chlamydomonas reinhardtii. - Chlamydomonas reinhardtii - 2 TMS; Q6UP29 - NADH:ubiquinone oxidoreductase 18 kD-like subunit - Chlamydomonas reinhardtii. - Chlamydomonas reinhardtii - Mitochondrion membrane / Multi-pass membrane protein; CHLRE_03g178250v5 (Q6UP30) - 133 - Chlamydomonas reinhardtii - Mitochondrion membrane / Multi-pass membrane protein; CHLRE_11g467767v5 (Q6UP31) - NADH:ubiquinone oxidoreductase B17.2-like subunit - Chlamydomonas reinhardtii. - Chlamydomonas reinhardtii - Mitochondrion membrane / Multi-pass membrane protein; CHLRE_16g664600v5 (Q6UP32) - NADH:ubiquinone oxidoreductase B16.6 subunit - Chlamydomonas reinhardtii. - Chlamydomonas reinhardtii - 1 TMS - Mitochondrion membrane / Multi-pass membrane protein; CHLRE_08g378900v5 (Q6V502) - 14 (NuoA) - Chlamydomonas reinhardtii - 3 TMS; CHLRE_07g333900v5 (Q6V504) - 12.93 - Chlamydomonas reinhardtii - Mitochondrion membrane / Multi-pass membrane protein; CHLRE_12g555150v5 (Q6V505) - Putative NADH:ubiquinone oxidoreductase 17.8 kDa subunit - Chlamydomonas reinhardtii. - Chlamydomonas reinhardtii - Mitochondrion membrane / Multi-pass membrane protein; CHLRE_10g434450v5 (Q6V506) - Putative NADH:ubiquinone oxidoreductase 39 kDa subunit - Chlamydomonas reinhardtii. - Chlamydomonas reinhardtii - 1 TMS - Mitochondrion membrane / Multi-pass membrane protein; Q6V507 - 25 (NuoC) - Chlamydomonas reinhardtii - Plastid / Multi-pass membrane protein; CHLRE_09g405850v5 (Q6V9A8) - 43 (NuoD) - Chlamydomonas reinhardtii - Plastid / Multi-pass membrane protein; CHLRE_16g679500v5 (Q6V9A9) - NADH:ubiquinone oxidoreductase B8 subunit - Chlamydomonas reinhardtii. - Chlamydomonas reinhardtii - Mitochondrion membrane / Multi-pass membrane protein; CHLRE_12g492300v5 (Q6V9B0) - 18 (NuoB) - Chlamydomonas reinhardtii - 1 TMS - Plastid / Multi-pass membrane protein; CHLRE_12g496750v5 (Q6V9B1) - 23 (NuoI) - Chlamydomonas reinhardtii - Plastid / Multi-pass membrane protein; Q6V9B2 - 50 (NuoF) - Chlamydomonas reinhardtii - 1 TMS - Plastid / Multi-pass membrane protein; CHLRE_10g450400v5 (Q6V9B3) - 27 (NuoE) - Chlamydomonas reinhardtii - Plastid / Multi-pass membrane protein; CHLRE_09g402552v5 (Q84K56) - 24.2 (NuoK) - Chlamydomonas reinhardtii - 5 TMS - Mitochondrion membrane / Multi-pass membrane protein
  PMIDs: 17932292, 2463163, 3020517, 3205746, 2734113, 1831072, 2628173, 2791036, 3007117
  Pfam: PF01058, PF00037, PF01257, PF00329, PF00346, PF01512, PF10589, PF10531, PF09326, PF00111, PF00384, PF10588, PF00146, PF00361, PF00507, PF00420, PF00662, PF00499, PF00550, PF05047, PF08122, PF04716, PF06212, PF05071, PF05676, PF04800, PF01370, PF02466

3.D.1.7.1  The NADH: ubiquinone oxidoreductase homologue using flavodoxin rather than NADH as electron donor (Weerakoon and Olson, 2008), Bacteria
  Example: Flavodoxin: ubiquinone oxidoreductase of Campylobacter jejuni NuoA Q0P849 NuoB Q0P850 NuoC Q0P851 NuoD Q9PM99 NuoG Q0P855 NuoH Q9PMA3 NuoI Q0P857 NuoJ Q0P858 NuoK Q0P859 NuoL Q9PMA7 NuoM Q0P861 NuoN Q0P862 Cj1575c (NuoE) Q0P853 Cj1574c (NuoF) Q0P854
  Substrates: hydron
  Proteins: Q0P849 - NuoA - Campylobacter jejuni - 3 TMS - Membrane / Multi-pass membrane protein; nuoB (Q0P850) - NADH-quinone oxidoreductase subunit B - Campylobacter jejuni subsp. jejuni serotype O:2 (strain ATCC 700819 / NCTC 11168) - 1 TMS - Cell inner membrane / Peripheral membrane protein / Cytoplasmic side; Q0P851 - NuoC - Campylobacter jejuni - Cell inner membrane / Peripheral membrane protein / Cytoplasmic side; Q0P853 - Cj1575c aka NuoE - Campylobacter jejuni - Membrane / Multi-pass membrane protein; Q0P854 - Cj1574c aka NuoF - Campylobacter jejuni - Membrane / Multi-pass membrane protein; Q0P855 - NuoG - Campylobacter jejuni - Cell inner membrane / Peripheral membrane protein / Cytoplasmic side; nuoI (Q0P857) - NADH-quinone oxidoreductase subunit I - Campylobacter jejuni subsp. jejuni serotype O:2 (strain ATCC 700819 / NCTC 11168) - Cell inner membrane / Peripheral membrane protein; Q0P858 - NuoJ - Campylobacter jejuni - 5 TMS - Cell inner membrane / Peripheral membrane protein; Q0P859 - NuoK - Campylobacter jejuni - 3 TMS - Cell inner membrane / Peripheral membrane protein; Q0P861 - NuoM - Campylobacter jejuni - 14 TMS - Membrane / Multi-pass membrane protein; Q0P862 - NuoN - Campylobacter jejuni - 13 TMS - Membrane / Multi-pass membrane protein; nuoD (Q9PM99) - NADH-quinone oxidoreductase subunit D - Campylobacter jejuni subsp. jejuni serotype O:2 (strain ATCC 700819 / NCTC 11168) - 3 TMS - Cell inner membrane / Peripheral membrane protein / Cytoplasmic side; nuoH (Q9PMA3) - NADH-quinone oxidoreductase subunit H - Campylobacter jejuni subsp. jejuni serotype O:2 (strain ATCC 700819 / NCTC 11168) - 8 TMS - Cell inner membrane / Multi-pass membrane protein; nuoL (Q9PMA7) - NADH-quinone oxidoreductase subunit L - Campylobacter jejuni subsp. jejuni serotype O:2 (strain ATCC 700819 / NCTC 11168) - 17 TMS - Cell membrane / Multi-pass membrane protein
  PMIDs: 10688204
  Pfam: PF00507, PF01058, PF00329, PF00346, PF00111, PF10588, PF00146, PF00037, PF00499, PF00420, PF00361, PF00662

3.D.1.8.1  The chloroplast NDH-1 complex with form subcomplexes, subcomplex: M (membrane). L (lumen), A and B (Peng et al., 2011). The NDF6 (PNSB6) protein is essential for activity (Ishikawa et al. 2008).
  Example: NDH complex of Arabidopsis thaliana chloroplasts NdhA (Q37165) = NuoH in E. coli NdhB (P0CC32) = NuoN in E. coli NdhC (P56751) = NuoA in E. coli NdhD (P26288) = NuoM in E. coli NdhE (P26289) = NuoK in E. coli NdhF (P56752) = NuoL in E. coli NdhG (Q95695) = NuoJ in E. coli NdhH (P56753) = NuoD in E. coli NdhI (P56755) = NuoI in E. coli NdhJ (P56754) = NuoC in E. coli NdhK (P56756) = NuoB in E. coli NdhL (Q9CAC5) NdhM (Q2V2S7) NdhN (B3H5R4) NdhO (Q9S829) NDF1 (Q9S9N6) NDF2 (C0Z2H4) NDF4 (Q9LU21) NDF6 (B3H6Z4) NDH18 (Q9FG89) PQL (Q9SGH4) PPL2 (O80634) CYP20-2 (F4K2G0) FKBP16-2 (F4JW56) PQL (Q9XI73) [Plants]
  Substrates: hydron
  Proteins: ndhA (Q37165) - NAD(P)H-quinone oxidoreductase subunit 1, chloroplastic - Arabidopsis thaliana (Mouse-ear cress) - 8 TMS - Plastid / Multi-pass membrane protein; ndhB1 (P0CC32) - NAD(P)H-quinone oxidoreductase subunit 2 A, chloroplastic - Arabidopsis thaliana (Mouse-ear cress) - 14 TMS - Plastid / Multi-pass membrane protein; ndhC (P56751) - NAD(P)H-quinone oxidoreductase subunit 3, chloroplastic - Arabidopsis thaliana (Mouse-ear cress) - 3 TMS - Plastid / Multi-pass membrane protein; ndhD (P26288) - NAD(P)H-quinone oxidoreductase chain 4, chloroplastic - Arabidopsis thaliana (Mouse-ear cress) - 15 TMS - Plastid / Multi-pass membrane protein; ndhE (P26289) - NAD(P)H-quinone oxidoreductase subunit 4L, chloroplastic - Arabidopsis thaliana (Mouse-ear cress) - 3 TMS - Plastid / Multi-pass membrane protein; ndhF (P56752) - NAD(P)H-quinone oxidoreductase subunit 5, chloroplastic - Arabidopsis thaliana (Mouse-ear cress) - 17 TMS - Plastid / Multi-pass membrane protein; ndhG (Q95695) - NAD(P)H-quinone oxidoreductase subunit 6, chloroplastic - Arabidopsis thaliana (Mouse-ear cress) - 5 TMS - Plastid / Multi-pass membrane protein; ndhH (P56753) - NAD(P)H-quinone oxidoreductase subunit H, chloroplastic - Arabidopsis thaliana (Mouse-ear cress) - Plastid / Peripheral membrane protein / Stromal side; ndhI (P56755) - NAD(P)H-quinone oxidoreductase subunit I, chloroplastic - Arabidopsis thaliana (Mouse-ear cress) - Plastid / Peripheral membrane protein; ndhK (P56756) - NAD(P)H-quinone oxidoreductase subunit K, chloroplastic - Arabidopsis thaliana (Mouse-ear cress) - Plastid / Peripheral membrane protein / Stromal side; ndhL (Q9CAC5) - NAD(P)H-quinone oxidoreductase subunit L, chloroplastic - Arabidopsis thaliana (Mouse-ear cress) - 3 TMS; ndhM (Q2V2S7) - NAD(P)H-quinone oxidoreductase subunit M, chloroplastic - Arabidopsis thaliana (Mouse-ear cress) - Plastid / Peripheral membrane protein / Cytoplasmic side; ndhN (B3H5R4) - NAD(P)H-quinone oxidoreductase subunit N, chloroplastic - Arabidopsis thaliana (Mouse-ear cress); ndhO (Q9S829) - NAD(P)H-quinone oxidoreductase subunit O, chloroplastic - Arabidopsis thaliana (Mouse-ear cress) - 2 TMS; PNSB1 (Q9S9N6) - Photosynthetic NDH subunit of subcomplex B 1, chloroplastic - Arabidopsis thaliana (Mouse-ear cress); C0Z2H4 - AT1G64770 protein - Arabidopsis thaliana (Mouse-ear cress); PNSB3 (Q9LU21) - Photosynthetic NDH subunit of subcomplex B 3, chloroplastic - Arabidopsis thaliana (Mouse-ear cress); PnsB4 (B3H6Z4) - NDH dependent flow 6 protein - Arabidopsis thaliana (Mouse-ear cress) - 2 TMS; PNSB5 (Q9FG89) - Photosynthetic NDH subunit of subcomplex B 5, chloroplastic - Arabidopsis thaliana (Mouse-ear cress) - 2 TMS; PNSL3 (Q9SGH4) - Photosynthetic NDH subunit of lumenal location 3, chloroplastic - Arabidopsis thaliana (Mouse-ear cress) - 1 TMS; PNSL1 (O80634) - Photosynthetic NDH subunit of lumenal location 1, chloroplastic - Arabidopsis thaliana (Mouse-ear cress) - 2 TMS - Plastid; PNSL5 (F4K2G0) - Photosynthetic NDH subunit of lumenal location 5, chloroplastic - Arabidopsis thaliana (Mouse-ear cress); PnsL4 (F4JW56) - Putative FKBP-type peptidyl-prolyl cis-trans isomerase 4 - Arabidopsis thaliana (Mouse-ear cress) - 1 TMS; PNSL2 (Q9XI73) - Photosynthetic NDH subunit of lumenal location 2, chloroplastic - Arabidopsis thaliana (Mouse-ear cress); ndhJ (P56754) - NAD(P)H-quinone oxidoreductase subunit J, chloroplastic - Arabidopsis thaliana (Mouse-ear cress) - Plastid / Peripheral membrane protein / Stromal side
  PMIDs: 10574454, 1907869, 11181728, 11130712, 10617198, 14993207, 11130714, 12093376, 11130713, 10819329, 10617197, 14593172, 17827269, 18431481
  Pfam: PF00146, PF00361, PF00507, PF00420, PF01010, PF00662, PF00499, PF00346, PF00037, PF01058, PF10716, PF10664, PF11909, PF11910, PF00111, PF05757, PF01789, PF00160, PF00254, PF00329

3.D.1.8.2  The photosynthetic/respiratory NAD(P)H-quinone oxidoreductase subunits A - Q and S. NdhP and NdhQ are peptides of 42 and 39 aas, identified by cryoEM at 3.3 Å resolution (Schuller et al. 2019). NDH-1 (NdhA) shuttles electrons from reduced ferridoxin, via FMN and iron-sulfur (Fe-S) centers, to quinones in the respiratory and photosynthetic chains. The immediate electron acceptor for the enzyme in this species is believed to be plastoquinone. The system couples the redox reaction to proton translocation, and thus conserves the redox energy in a proton gradient (Schuller et al. 2019). Ferridoxin directly mediates electron transfer between photosystem I and complex I. Ferridoxin efficiently binds to complex I with subunit NdhS being the key component in this process (Schuller et al. 2019).
  Example: NAD(P)H-quinone oxidoreductase of Thermosynechococcus elongatus (strain BP-1) NdhA, 372 aas, Q8DL32 NdhB, 515 aas, Q8DMR6 NdhC, 132 aas, Q8DJ02 NdhD1, 526 aas, Q8DKY0 NdhE, 101 aas, Q8DL29 NdhF1, 656 aas, Q8DKX9 NdhG, 200 aas, Q8DL30 NdhH, 394 aas, Q8DJD9 NdhI, 196 aas, Q8DL31 NdhJ, 168 aas, Q8DJ01 NdhK, 237 aas, Q8DKZ4 NdhL, 76 aas, Q8DKZ3 NdhM, 111 aas, Q8DLN5 NdhN, 150 aas, Q8DJU2 NdhO, 70 aas, Q8DMU4 NdhS, 110 aas, Q8DL61
  Substrates: proton
  Proteins: ndhA (Q8DL32) - NAD(P)H-quinone oxidoreductase subunit 1 - Thermosynechococcus vestitus (strain NIES-2133 / IAM M-273 / BP-1) - 8 TMS - Cellular thylakoid membrane / Multi-pass membrane protein; ndhB (Q8DMR6) - NAD(P)H-quinone oxidoreductase subunit 2 - Thermosynechococcus vestitus (strain NIES-2133 / IAM M-273 / BP-1) - 14 TMS; ndhC (Q8DJ02) - NAD(P)H-quinone oxidoreductase subunit 3 - Thermosynechococcus vestitus (strain NIES-2133 / IAM M-273 / BP-1) - 3 TMS; ndhD1 (Q8DKY0) - NAD(P)H-quinone oxidoreductase chain 4 1 - Thermosynechococcus vestitus (strain NIES-2133 / IAM M-273 / BP-1) - 14 TMS - Cellular thylakoid membrane / Multi-pass membrane protein; Q8DKX9 - NADH dehydrogenase subunit 5 - Thermosynechococcus elongatus (strain BP-1) - 17 TMS; Q8DL30 - NADH-quinone oxidoreductase subunit J - Thermosynechococcus elongatus (strain BP-1) - 5 TMS; ndhH (Q8DJD9) - NAD(P)H-quinone oxidoreductase subunit H - Thermosynechococcus vestitus (strain NIES-2133 / IAM M-273 / BP-1); ndhI (Q8DL31) - NAD(P)H-quinone oxidoreductase subunit I - Thermosynechococcus vestitus (strain NIES-2133 / IAM M-273 / BP-1) - Cellular thylakoid membrane / Peripheral membrane protein; ndhJ (Q8DJ01) - NAD(P)H-quinone oxidoreductase subunit J - Thermosynechococcus vestitus (strain NIES-2133 / IAM M-273 / BP-1); ndhK (Q8DKZ4) - NAD(P)H-quinone oxidoreductase subunit K - Thermosynechococcus vestitus (strain NIES-2133 / IAM M-273 / BP-1) - 3 TMS - Cellular thylakoid membrane / Peripheral membrane protein / Cytoplasmic side; ndhL (Q8DKZ3) - NAD(P)H-quinone oxidoreductase subunit L - Thermosynechococcus vestitus (strain NIES-2133 / IAM M-273 / BP-1) - 2 TMS; ndhM (Q8DLN5) - NAD(P)H-quinone oxidoreductase subunit M - Thermosynechococcus vestitus (strain NIES-2133 / IAM M-273 / BP-1); ndhN (Q8DJU2) - NAD(P)H-quinone oxidoreductase subunit N - Thermosynechococcus vestitus (strain NIES-2133 / IAM M-273 / BP-1) - Cellular thylakoid membrane / Peripheral membrane protein / Cytoplasmic side; ndhO (Q8DMU4) - NAD(P)H-quinone oxidoreductase subunit O - Thermosynechococcus vestitus (strain NIES-2133 / IAM M-273 / BP-1); Q8DL61 - Tlr0636 protein - Thermosynechococcus elongatus (strain BP-1); Q8DL29 - NAD(P)H-quinone oxidoreductase subunit 4L - Thermosynechococcus elongatus (strain BP-1) - 3 TMS
  Structures: 6HUM, 6KHI, 6KHJ, 6L7O, 6L7P, 6NBQ, 6NBX, 6NBY, 6TJV, 6A7K

3.D.1.9.1  Hydrogenase 4, Hyf. Catalyzes H2 production and H+/K+ exchange (Bagramyan et al., 2001; 2002).
  Example: Hydrogenase 4 (HyfABCDEFGHI) of E. coli HyfA (P23481) HyfB (P23482) HyfC (P77858) HyfD (P77416) HyfE (P0AEW1) HyfF (P77437) HyfG (P77329) HyfH (P77423) HyfI (P77668) [Bacteria]
  Substrates: potassium(1+), hydron
  Proteins: hyfA (P23481) - Hydrogenase-4 component A - Escherichia coli (strain K12); hyfB (P23482) - Hydrogenase-4 component B - Escherichia coli (strain K12) - 16 TMS - Cell inner membrane / Multi-pass membrane protein; hyfC (P77858) - Hydrogenase-4 component C - Escherichia coli (strain K12) - 8 TMS - Cell inner membrane / Multi-pass membrane protein; hyfD (P77416) - Hydrogenase-4 component D - Escherichia coli (strain K12) - 14 TMS - Cell inner membrane / Multi-pass membrane protein; hyfE (P0AEW1) - Hydrogenase-4 component E - Escherichia coli (strain K12) - 7 TMS; hyfF (P77437) - Hydrogenase-4 component F - Escherichia coli (strain K12) - 15 TMS - Cell inner membrane / Multi-pass membrane protein; hyfG (P77329) - Hydrogenase-4 component G - Escherichia coli (strain K12); hyfH (P77423) - Hydrogenase-4 component H - Escherichia coli (strain K12); hyfI (P77668) - Hydrogenase-4 component I - Escherichia coli (strain K12)

3.D.1.9.2  Hydrogenase 3, Hyc. Catalyzes H2 production coupled to H+ export (Bagramyan et al., 2002). The HycC and HycD proteins span the membrane multiple times; FdhF is a molybdenum-dependent formate dehydrogenase while HycE (Hyd-3) is a NiFe hydrogenase (McDowall et al. 2014).
  Example: Hydrogenase 3, HycBCDEF of E. coli HycB (like HyfA) (P0AAK3) HycC (like HyfB) (P16429) HycD (like HyfC) (P16430) HycE (like HyfD) (P16431) HycF (like HyfE) (P16432) HycG (like HyfF) (P16433) FdhF (FHL) (P07658) [Bacteria]
  Substrates: hydron
  Proteins: hycB (P0AAK3) - Formate hydrogenlyase subunit 2 - Shigella flexneri; hycC (P16429) - Formate hydrogenlyase subunit 3 - Escherichia coli (strain K12) - 16 TMS - Cell inner membrane / Multi-pass membrane protein; hycD (P16430) - Formate hydrogenlyase subunit 4 - Escherichia coli (strain K12) - 8 TMS; hycE (P16431) - Formate hydrogenlyase subunit 5 - Escherichia coli (strain K12); hycF (P16432) - Formate hydrogenlyase subunit 6 - Escherichia coli (strain K12); hycG (P16433) - Formate hydrogenlyase subunit 7 - Escherichia coli (strain K12) - 1 TMS; fdhF (P07658) - Formate dehydrogenase H - Escherichia coli (strain K12)
  Structures: 1AA6, 1FDI, 1FDO, 2IV2

3.D.1.9.3  Putative hydrogenase 4, HyfA-I.
  Example: HyfA-I (H missing) of Leptospira interrogans HyfA (99aas) (Q8EXV0) HyfB (573aas) (Q8EYE3) HyfC (295aas) (Q8EYE2) HyfD (519aas) (Q8F7D6) HyfE (206aas) (Q8EYE1) HyfF (402aas) (Q8EYD0) HyfG (466aas) (Q8EYD9) HyfI (273aas) (Q8EYD8) [Spirochaetes]
  Substrates: hydron
  Proteins: Q8EXV0 - Putative uncharacterized protein - Leptospira interrogans serogroup Icterohaemorrhagiae serovar Lai (strain 56601); Q8EYE3 - Formate hydrogenase subunit B - Leptospira interrogans serogroup Icterohaemorrhagiae serovar Lai (strain 56601) - 14 TMS; Q8EYE2 - Formate hydrogenase subunit C - Leptospira interrogans serogroup Icterohaemorrhagiae serovar Lai (strain 56601) - 8 TMS; Q8F7D6 - Putative uncharacterized protein - Leptospira interrogans serogroup Icterohaemorrhagiae serovar Lai (strain 56601) - 2 TMS; Q8EYE1 - Formate hydrogenase subunit E - Leptospira interrogans serogroup Icterohaemorrhagiae serovar Lai (strain 56601) - 6 TMS; Q8EYE0 - Formate hydrogenase subunit F - Leptospira interrogans serogroup Icterohaemorrhagiae serovar Lai (strain 56601) - 12 TMS - Membrane / Multi-pass membrane protein; Q8EYD9 - Metal (Ni/Fe) hydrogenase large subunit - Leptospira interrogans serogroup Icterohaemorrhagiae serovar Lai (strain 56601); Q8EYD8 - Metal (Ni/Fe) hydrogenase small subunit - Leptospira interrogans serogroup Icterohaemorrhagiae serovar Lai (strain 56601)